Pathway figure: Role of CK1D/E in the Wnt signaling pathways
Paper: Targeting Casein Kinase 1 (CK1) in Hematological Cancers. Pavlína Janovská, et al. Int J Mol Sci. 2020 Dec;21(23):9026. PMC7730698, Figure 2
Automatic matches of the figure's words to Homo sapiens gene names (unchecked): LRP5, ROR2, ROR1, LRP6, RYK, GSK3B, CTNNB1, MYC, DKK1, FOXP3

Caption: Role of CK1δ/ε in the Wnt signaling pathways. In the canonical pathway, it maintains the signalosome active and blocks the degradation of β-catenin. In the non-canonical pathway, CK1δ/ε kinase activity leads to the activation of the Wnt/Ca2+ and Wnt/PCP pathways. Many oncogenic mutations in the canonical pathway are found in solid tumors (green dots) [,,,,], whereas many over-expressions of oncogenes are present in hematologic cancers (red dots) [,,,,]. CRC—colorectal cancer.
